Candidate Homo sapiens genes, from OCR of the figure and alias matching: G6PD, PFKFB3, F2, TKT, FAS, FABP4, GLS

Paper: PMC5545609
Pathway figure: Normal endothelial cell metabolismA schematic of the principal pathways in healthy EC metabolism and the rate-limiting enzymes, carriers, and transporters (shown in blue)
